MNXR195464: Arachidonate 12-Lipoxygenase

Reaction: 12-hydroxyeicosatetraenoate (MNXM1368130) + glutathione disulfide (MNXM1371191) + H2O (WATER) = (12S)-hydroperoxy-(5Z,8Z,10E,14Z)-eicosatetraenoate (MNXM1368929) + 2 glutathione (MNXM490899)
Mass and charge balanced.
Compounds:
- 12-hydroxyeicosatetraenoate (MNXM1368130; biggM:CE0347), C20H31O3, charge -1, SMILES CCCCC/C=C\CC(O)/C=C\C=C/C/C=C/CCCC(=O)[O-]
- glutathione disulfide (MNXM1371191; chebi:58297), C20H30N6O12S2, charge -2, SMILES [NH3+][C@@H](CCC(=O)N[C@@H](CSSC[C@H](NC(=O)CC[C@H]([NH3+])C(=O)[O-])C(=O)NCC(=O)[O-])C(=O)NCC(=O)[O-])C(=O)[O-]
- H2O (WATER; mnx:WATER), H2O, charge 0, SMILES [H]O[H]
- (12S)-hydroperoxy-(5Z,8Z,10E,14Z)-eicosatetraenoate (MNXM1368929; chebi:57444), C20H31O4, charge -1, SMILES CCCCC/C=C\C[C@@H](/C=C/C=C\C/C=C\CCCC(=O)[O-])OO
- glutathione (MNXM490899; chebi:57925), C10H16N3O6S, charge -1, SMILES [NH3+][C@@H](CCC(=O)N[C@@H](CS)C(=O)NCC(=O)[O-])C(=O)[O-]

The same reaction in each source database:
- BiGG HMR_1037 (Arachidonate 12-Lipoxygenase): Oxidized glutathione + H2O H2O + 12-hydroxyeicosatetraenoate = 2 Reduced glutathione + 12-Hydroperoxyeicosa-5,8,10,14-tetraenoate
- BiGG HMR_1039 (Arachidonate 12-Lipoxygenase): H2O H2O + 12-hydroxyeicosatetraenoate + Oxidized glutathione = 2 Reduced glutathione + 12-Hydroperoxyeicosa-5,8,10,14-tetraenoate
- VMH HMR_1037: 12-Hydroperoxyeicosa-5,8,10,14-tetraenoate + 2 Reduced glutathione => Water + Oxidized glutathione + 12-hydroxyeicosatetraenoate
- VMH HMR_1039: 2 Reduced glutathione + 12-Hydroperoxyeicosa-5,8,10,14-tetraenoate => Water + 12-hydroxyeicosatetraenoate + Oxidized glutathione
